Organism: Archaeoglobus fulgidus (strain ATCC 49558 / DSM 4304 / JCM 9628 / NBRC 100126 / VC-16)

Sub-pathway: UDP from UMP (UMPK route)
Step 1 of 1: Uridylate kinase, gene pyrH (AF_2042), UniProt O28237, EC 2.7.4.22
  UMP + ATP = UDP + ADP [RHEA:24400]
  Regulation: Inhibited by UTP.
  Location: Cytoplasm
  Function: Catalyzes the reversible phosphorylation of UMP to UDP.
  Evidence for the pathway: by sequence model

Sub-pathway: CTP from UDP
Step 2 of 2: CTP synthase, gene pyrG (AF_0252), UniProt O29987, EC 6.3.4.2
  UTP + L-glutamine + ATP + H2O = CTP + L-glutamate + ADP + phosphate + 2 H(+) [RHEA:26426]
  L-glutamine + H2O = L-glutamate + NH4(+) [RHEA:15889]
  UTP + NH4(+) + ATP = CTP + ADP + phosphate + 2 H(+) [RHEA:16597]
  Regulation: Allosterically activated by GTP, when glutamine is the substrate; GTP has no effect on the reaction when ammonia is the substrate. The allosteric effector GTP functions by stabilizing the protein conformation that binds the tetrahedral intermediate(s) formed during glutamine hydrolysis. Inhibited by the product CTP, via allosteric rather than competitive inhibition.
  Evidence for the pathway: by sequence model

Pathway: CTP biosynthesis via de novo pathway (pyrimidine metabolism) in Archaeoglobus fulgidus (strain ATCC 49558 / DSM 4304 / JCM 9628 / NBRC 100126 / VC-16).
